# References for The Staphylococcus aureus Putative Quorum Sensing Peptide Exporter, AgrB (AgrB) Family (TC 9.B.46)

Ji, G., R. Beavis, and R.P. Novick. (1997). Bacterial interference caused by autoinducing peptide variants. Science 276: 2027-2030.
Wright, J.S., III, G.J. Lyon, T.W. Muir, and R.P. Novick. (2003). A hydrophobic language underlies cross-communication between staphylococcal quorum sensing AgrC receptors and their peptide ligands. Science (submitted).
Zhang, L., L. Gray, R.P. Novick, and G. Ji. (2002). Transmembrane topology of AgrB, the protein involved in the post-translational modification of AgrD in Staphylococcus aureus. J. Biol. Chem. 277: 34736-34742.